Organism: Mus musculus
Source: miRTarBase
Content: experimentally tested microRNA to target interactions; genes are those of the organism named

Repressed targets with strong evidence (1):
- Ldha (lactate dehydrogenase A): Immunohistochemistry, Luciferase reporter assay, qRT-PCR, Western blot; PMID 27458165

Weak evidence from HITS-CLIP, PMID 19536157 (1):
D16Ertd472e

Weak evidence from HITS-CLIP, PMID 21258322 (3):
- Ttc19 (tetratricopeptide repeat domain 19)
- Sass6 (SAS-6 centriolar assembly protein)
- Tbx5 (T-box 5)

Weak evidence from HITS-CLIP, PMID 23142080 (1):
Fbxo45

Weak evidence from HITS-CLIP, PMID 25083871 (6):
Cops2 Raph1 Pbx1 Pof1b Tsc22d3 Sec61b

microRNA: mmu-miR-34b-3p
